Curated chemical-gene interactions, Comparative Toxicogenomics Database (part 12 of 18)
Organism: Homo sapiens

- rutecarpine inhibits the reaction [the compound results in decreased cellular metabolic process], in Myocytes, Cardiac, Cell Line (PMID 36928891)
- solanesol inhibits the reaction [the compound results in decreased cellular metabolic process], in Hepatocytes, Cell Line (PMID 37586544)
- SOX6 protein inhibits the reaction [MIR142 inhibits the reaction [the compound results in decreased cellular metabolic process]], in Kidney Tubules, Proximal, Cell Line (PMID 38124441)
- spiraeoside inhibits the reaction [the compound results in decreased cellular metabolic process], in Myocytes, Cardiac, Cell Line, Transformed (PMID 32602595)
- TAOK1 mRNA alternative form affects the reaction [the compound results in decreased cellular metabolic process], in Kidney Tubules, Proximal, Cell Line (PMID 38124441)
- TAS1R1 protein affects the reaction [the compound results in decreased cellular metabolic process], in Pancreas, Cell Line, Tumor (PMID 33992720)
- [[Vehicle Emissions results in increased abundance of Air Pollutants] which affects cellular metabolic process] which affects the abundance of the compound, in Lung (PMID 37141245)
- [4-phenyl-5-(4-nitrocinnamoyl)-1,3,4-thiadiazolium-2-phenylamine co-treated with the compound] results in decreased cellular respiration, in Hep G2 Cells (PMID 34563518)
- [4-phenyl-5-(4-nitrocinnamoyl)-1,3,4-thiadiazolium-2-phenylamine co-treated with the compound] results in decreased cellular respiration, in Brain, Cell Line, Tumor (PMID 35420333)
- [the compound co-treated with Palmitic Acid] results in decreased cellular respiration, in Kidney Tubules, Proximal, Cell Line, Transformed (PMID 39265716)
- the compound results in decreased cellular respiration, in Endothelial Progenitor Cells, Cells, Cultured (PMID 37417536)
- polyethylene glycol loxenatide inhibits the reaction [the compound results in decreased cellular respiration], in Endothelial Progenitor Cells, Cells, Cultured (PMID 37417536)
- TERT protein inhibits the reaction [[the compound co-treated with Palmitic Acid] results in decreased cellular respiration], in Kidney Tubules, Proximal, Cell Line, Transformed (PMID 39265716)
- 3-aminobenzamide inhibits the reaction [the compound results in increased cellular response to DNA damage stimulus], in Human Umbilical Vein Endothelial Cells (PMID 22228707)
- Acetylcysteine inhibits the reaction [the compound promotes the reaction [4-Nitroquinoline-1-oxide results in increased cellular response to DNA damage stimulus]], in Liver, Hepatocytes, Cell Line, Tumor (PMID 32942007)
- [Acetylcysteine results in increased susceptibility to the compound] which results in increased cellular response to DNA damage stimulus, in Hep G2 Cells (PMID 32942007)
- asiatic acid inhibits the reaction [the compound results in increased cellular response to DNA damage stimulus], in Human Umbilical Vein Endothelial Cells, Mitochondrial Membranes (PMID 30802477)
- asiatic acid promotes the reaction [Carnosine inhibits the reaction [the compound results in increased cellular response to DNA damage stimulus]], in Human Umbilical Vein Endothelial Cells, Mitochondrial Membranes (PMID 30802477)
- Carnosine inhibits the reaction [the compound results in increased cellular response to DNA damage stimulus], in Human Umbilical Vein Endothelial Cells, Mitochondrial Membranes (PMID 30802477)
- Carnosine promotes the reaction [asiatic acid inhibits the reaction [the compound results in increased cellular response to DNA damage stimulus]], in Human Umbilical Vein Endothelial Cells, Mitochondrial Membranes (PMID 30802477)
- ERCC1 protein affects the reaction [the compound results in increased cellular response to DNA damage stimulus], in Human Umbilical Vein Endothelial Cells (PMID 22228707)
- ERCC4 protein affects the reaction [the compound results in increased cellular response to DNA damage stimulus], in Human Umbilical Vein Endothelial Cells (PMID 22228707)
- the compound promotes the reaction [4-Nitroquinoline-1-oxide results in increased cellular response to DNA damage stimulus], in Liver, Hepatocytes, Cell Line, Tumor (PMID 32942007)
- the compound results in increased cellular response to DNA damage stimulus, in Human Umbilical Vein Endothelial Cells (PMID 22228707)
- the compound results in increased cellular response to DNA damage stimulus, in Human Umbilical Vein Endothelial Cells, Mitochondrial Membranes (PMID 30802477)
- the compound results in increased cellular response to DNA damage stimulus, in Hep G2 Cells (PMID 21031461)
- the compound results in increased cellular response to DNA damage stimulus, in Retinal Pigment Epithelium, Cells, Cultured (PMID 28478229)
- the compound results in increased cellular response to DNA damage stimulus, in Liver, Hepatocytes, Cell Line, Tumor (PMID 32942007)
- N-(oxo-5,6-dihydrophenanthridin-2-yl)-N,N-dimethylacetamide hydrochloride inhibits the reaction [the compound results in increased cellular response to DNA damage stimulus], in Retinal Pigment Epithelium, Cells, Cultured (PMID 28478229)
- SOD2 protein inhibits the reaction [the compound results in increased cellular response to DNA damage stimulus], in Aorta, Endothelial Cells (PMID 14523042)
- the compound affects cellular response to hydrogen peroxide, in Caco-2 Cells (PMID 29854080)
- [the compound affects cellular response to hydrogen peroxide] which results in decreased DNA methylation, in Caco-2 Cells (PMID 29854080)
- the compound affects cellular response to vitamin E, in Caco-2 Cells (PMID 29854080)
- 2-(4-morpholinyl)-8-phenyl-4H-1-benzopyran-4-one inhibits the reaction [Fluorometholone inhibits the reaction [[the compound results in increased cellular senescence] which results in increased activity of GLB1 protein]], in Retina, Endothelial Cells, Cells, Cultured (PMID 35264022)
- Fluorometholone inhibits the reaction [[the compound results in increased cellular senescence] which results in decreased activity of TERT protein], in Retina, Endothelial Cells, Cells, Cultured (PMID 35264022)
- Fluorometholone inhibits the reaction [[the compound results in increased cellular senescence] which results in increased activity of GLB1 protein], in Retina, Endothelial Cells, Cells, Cultured (PMID 35264022)
- the compound results in increased cellular senescence, in Human Umbilical Vein Endothelial Cells, Cells, Cultured (PMID 17075048)
- the compound results in increased cellular senescence, in Adipose Tissue, Mesenchymal Stem Cells (PMID 27049278)
- the compound results in increased cellular senescence, in Human Umbilical Vein Endothelial Cells (PMID 31655124)
- the compound results in increased cellular senescence, in Retina, Endothelial Cells, Cells, Cultured (PMID 35264022)
- the compound results in increased cellular senescence, in Bone Marrow, Stem Cells, Cells, Cultured (PMID 38000455)
- [the compound results in increased cellular senescence] which results in decreased activity of TERT protein, in Retina, Endothelial Cells, Cells, Cultured (PMID 35264022)
- [the compound results in increased cellular senescence] which results in increased activity of GLB1 protein, in Retina, Endothelial Cells, Cells, Cultured (PMID 35264022)
- [the compound results in increased cellular senescence] which results in increased expression of GLB1 protein, in Bone Marrow, Stem Cells, Cells, Cultured (PMID 38000455)
- Phytic Acid inhibits the reaction [the compound results in increased cellular senescence], in Bone Marrow, Stem Cells, Cells, Cultured (PMID 38000455)
- Phytic Acid inhibits the reaction [[the compound results in increased cellular senescence] which results in increased expression of GLB1 protein], in Bone Marrow, Stem Cells, Cells, Cultured (PMID 38000455)
- PIM1 protein affects the reaction [Resveratrol inhibits the reaction [the compound results in increased cellular senescence]], in Adipose Tissue, Mesenchymal Stem Cells (PMID 27049278)
- Resveratrol inhibits the reaction [the compound results in increased cellular senescence], in Adipose Tissue, Mesenchymal Stem Cells (PMID 27049278)
- [Bupivacaine results in increased susceptibility to the compound] which results in increased channel activity, in Neurons, Cell Line, Tumor (PMID 34060177)
- waixenicin A promotes the reaction [[Bupivacaine results in increased susceptibility to the compound] which results in increased channel activity], in Neurons, Cell Line, Tumor (PMID 34060177)
- Ditiocarb inhibits the reaction [YY1 protein inhibits the reaction [jujuboside A inhibits the reaction [[[Fatty Acids, Nonesterified co-treated with the compound] affects cholesterol metabolic process] which results in increased abundance of Cholesterol]]], in Hep G2 Cells (PMID 39059604)
- [Fatty Acids, Nonesterified co-treated with the compound] affects cholesterol metabolic process, in Hep G2 Cells (PMID 39059604)
- [[Fatty Acids, Nonesterified co-treated with the compound] affects cholesterol metabolic process] which results in increased abundance of Cholesterol, in Hep G2 Cells (PMID 39059604)
- jujuboside A inhibits the reaction [[[Fatty Acids, Nonesterified co-treated with the compound] affects cholesterol metabolic process] which results in increased abundance of Cholesterol], in Hep G2 Cells (PMID 39059604)
- YY1 protein inhibits the reaction [jujuboside A inhibits the reaction [[[Fatty Acids, Nonesterified co-treated with the compound] affects cholesterol metabolic process] which results in increased abundance of Cholesterol]], in Hep G2 Cells (PMID 39059604)
- [4-phenyl-5-(4-nitrocinnamoyl)-1,3,4-thiadiazolium-2-phenylamine co-treated with the compound] results in increased citrate synthase activity, in Brain, Cell Line, Tumor (PMID 35420333)
- [[4-phenyl-5-(4-nitrocinnamoyl)-1,3,4-thiadiazolium-2-phenylamine co-treated with the compound] results in increased citrate synthase activity] which results in increased abundance of Citric Acid, in Brain, Cell Line, Tumor (PMID 35420333)
- [osteum co-treated with Palmitic Acid co-treated with the compound co-treated with INS protein co-treated with TNF protein co-treated with IL1B protein co-treated with TNF protein] results in increased cysteine-type endopeptidase activity, in Hep G2 Cells (PMID 32613381)
- [osteum co-treated with Palmitic Acid co-treated with the compound co-treated with INS protein co-treated with TNF protein co-treated with IL1B protein co-treated with TNF protein] results in increased cysteine-type endopeptidase activity, in Hepatocytes, Cell Line (PMID 32613381)
- [osteum co-treated with Palmitic Acid co-treated with the compound co-treated with INS protein co-treated with TNF protein co-treated with IL1B protein co-treated with TNF protein] results in increased cysteine-type endopeptidase activity, in Hepatocytes, Cells, Cultured (PMID 32613381)
- 2-(4-morpholinyl)-8-phenyl-4H-1-benzopyran-4-one inhibits the reaction [spiraeoside inhibits the reaction [the compound results in increased cysteine-type endopeptidase activity involved in apoptotic process]], in Myocytes, Cardiac, Cell Line, Transformed (PMID 32602595)
- the compound results in increased cysteine-type endopeptidase activity involved in apoptotic process, in Myocytes, Cardiac, Cell Line, Transformed (PMID 32602595)
- spiraeoside inhibits the reaction [the compound results in increased cysteine-type endopeptidase activity involved in apoptotic process], in Myocytes, Cardiac, Cell Line, Transformed (PMID 32602595)
- acadesine inhibits the reaction [[the compound co-treated with Palmitic Acid] results in decreased cytochrome-c oxidase activity], in Kidney Tubules, Proximal, Cell Line, Transformed, Mitochondria (PMID 39265716)
- dorsomorphin promotes the reaction [[the compound co-treated with Palmitic Acid] results in decreased cytochrome-c oxidase activity], in Kidney Tubules, Proximal, Cell Line, Transformed, Mitochondria (PMID 39265716)
- [the compound co-treated with Palmitic Acid] results in decreased cytochrome-c oxidase activity, in Kidney Tubules, Proximal, Cell Line, Transformed, Mitochondria (PMID 39265716)
- Anisomycin inhibits the reaction [rutecarpine inhibits the reaction [[the compound results in increased detection of oxidative stress] which results in increased abundance of Reactive Oxygen Species]], in Myocytes, Cardiac, Cell Line (PMID 36928891)
- Fluorometholone inhibits the reaction [[the compound results in increased detection of oxidative stress] which results in increased abundance of Reactive Oxygen Species], in Retina, Endothelial Cells, Cells, Cultured, Intracellular Space (PMID 35264022)
- the compound results in increased detection of oxidative stress, in Kidney Glomerulus, Endothelial Cells (PMID 34464088)
- the compound results in increased detection of oxidative stress, in Retina, Endothelial Cells, Cells, Cultured, Intracellular Space (PMID 35264022)
- the compound results in increased detection of oxidative stress, in Myocytes, Cardiac, Cell Line (PMID 36928891)
- the compound results in increased detection of oxidative stress, in Hepatocytes, Cell Line (PMID 37586544)
- [the compound results in increased detection of oxidative stress] which results in increased abundance of 8-Hydroxy-2'-Deoxyguanosine, in Kidney Glomerulus, Endothelial Cells (PMID 34464088)
- [the compound results in increased detection of oxidative stress] which results in increased abundance of Malondialdehyde, in Myocytes, Cardiac, Cell Line (PMID 36928891)
- [the compound results in increased detection of oxidative stress] which results in increased abundance of Reactive Oxygen Species, in Retina, Endothelial Cells, Cells, Cultured, Intracellular Space (PMID 35264022)
- [the compound results in increased detection of oxidative stress] which results in increased abundance of Reactive Oxygen Species, in Myocytes, Cardiac, Cell Line (PMID 36928891)
- [the compound results in increased detection of oxidative stress] which results in increased abundance of Reactive Oxygen Species, in Hepatocytes, Cell Line, Intracellular Space (PMID 37586544)
- [the compound results in increased detection of oxidative stress] which results in increased secretion of GPT protein, in Hepatocytes, Cell Line (PMID 37586544)
- [the compound results in increased detection of oxidative stress] which results in increased secretion of Malondialdehyde, in Hepatocytes, Cell Line (PMID 37586544)
- rutecarpine inhibits the reaction [[the compound results in increased detection of oxidative stress] which results in increased abundance of Malondialdehyde], in Myocytes, Cardiac, Cell Line (PMID 36928891)
- rutecarpine inhibits the reaction [[the compound results in increased detection of oxidative stress] which results in increased abundance of Reactive Oxygen Species], in Myocytes, Cardiac, Cell Line (PMID 36928891)
- solanesol inhibits the reaction [[the compound results in increased detection of oxidative stress] which results in increased abundance of Reactive Oxygen Species], in Hepatocytes, Cell Line, Intracellular Space (PMID 37586544)
- solanesol inhibits the reaction [[the compound results in increased detection of oxidative stress] which results in increased secretion of GPT protein], in Hepatocytes, Cell Line (PMID 37586544)
- solanesol inhibits the reaction [[the compound results in increased detection of oxidative stress] which results in increased secretion of Malondialdehyde], in Hepatocytes, Cell Line (PMID 37586544)
- Telmisartan inhibits the reaction [[the compound results in increased detection of oxidative stress] which results in increased abundance of 8-Hydroxy-2'-Deoxyguanosine], in Kidney Glomerulus, Endothelial Cells (PMID 34464088)
- [Vitamin E co-treated with Hydrogen Peroxide co-treated with the compound] results in increased DNA methylation, in Caco-2 Cells (PMID 29854080)
- 5,21 - 12,17-dimetheneo-18H-dibenzo(i,o)pyrrolo(3,4-1)(1,8)diazacyclohexandecine-18,10(19H)dione,8((dimethylamino)methyl)-6,7,8,9,10,11-hexahydro,monomethanesulfonate inhibits the reaction [the compound results in increased DNA modification], in Human Umbilical Vein Endothelial Cells, Cells, Cultured (PMID 16285992)
- [5,21 - 12,17-dimetheneo-18H-dibenzo(i,o)pyrrolo(3,4-1)(1,8)diazacyclohexandecine-18,10(19H)dione,8((dimethylamino)methyl)-6,7,8,9,10,11-hexahydro,monomethanesulfonate inhibits the reaction [the compound results in increased DNA modification]] which results in increased abundance of 8-Hydroxy-2'-Deoxyguanosine, in Human Umbilical Vein Endothelial Cells, Cells, Cultured (PMID 16285992)
- bisindolylmaleimide I inhibits the reaction [the compound results in increased DNA modification], in Human Umbilical Vein Endothelial Cells, Cells, Cultured (PMID 16285992)
- [bisindolylmaleimide I inhibits the reaction [the compound results in increased DNA modification]] which results in increased abundance of 8-Hydroxy-2'-Deoxyguanosine, in Human Umbilical Vein Endothelial Cells, Cells, Cultured (PMID 16285992)
- the compound results in increased DNA modification, in Human Umbilical Vein Endothelial Cells, Cells, Cultured (PMID 16285992)
- the compound results in increased DNA modification, in Retina, Endothelial Cells (PMID 20524146)
- the compound results in increased DNA modification, in Kidney Glomerulus, Endothelial Cells (PMID 34464088)
- [the compound results in increased DNA modification] which results in increased abundance of 8-Hydroxy-2'-Deoxyguanosine, in Human Umbilical Vein Endothelial Cells, Cells, Cultured (PMID 16285992)
- [the compound results in increased DNA modification] which results in increased abundance of 8-Hydroxy-2'-Deoxyguanosine, in Retina, Endothelial Cells (PMID 20524146)
- [the compound results in increased DNA modification] which results in increased abundance of 8-Hydroxy-2'-Deoxyguanosine, in Kidney Glomerulus, Endothelial Cells (PMID 34464088)
- manganese(III)-tetrakis(4-benzoic acid)porphyrin inhibits the reaction [the compound results in increased DNA modification], in Human Umbilical Vein Endothelial Cells, Cells, Cultured (PMID 16285992)
- manganese(III)-tetrakis(4-benzoic acid)porphyrin inhibits the reaction [the compound results in increased DNA modification], in Retina, Endothelial Cells (PMID 20524146)
- [manganese(III)-tetrakis(4-benzoic acid)porphyrin inhibits the reaction [the compound results in increased DNA modification]] which results in increased abundance of 8-Hydroxy-2'-Deoxyguanosine, in Human Umbilical Vein Endothelial Cells, Cells, Cultured (PMID 16285992)
- manganese(III)-tetrakis(4-benzoic acid)porphyrin inhibits the reaction [[the compound results in increased DNA modification] which results in increased abundance of 8-Hydroxy-2'-Deoxyguanosine], in Retina, Endothelial Cells (PMID 20524146)
- Mannitol inhibits the reaction [the compound results in increased DNA modification], in Human Umbilical Vein Endothelial Cells, Cells, Cultured (PMID 16285992)
- [Mannitol inhibits the reaction [the compound results in increased DNA modification]] which results in increased abundance of 8-Hydroxy-2'-Deoxyguanosine, in Human Umbilical Vein Endothelial Cells, Cells, Cultured (PMID 16285992)
- Telmisartan inhibits the reaction [[the compound results in increased DNA modification] which results in increased abundance of 8-Hydroxy-2'-Deoxyguanosine], in Kidney Glomerulus, Endothelial Cells (PMID 34464088)
- Thenoyltrifluoroacetone inhibits the reaction [the compound results in increased DNA modification], in Human Umbilical Vein Endothelial Cells, Cells, Cultured (PMID 16285992)
- Thenoyltrifluoroacetone inhibits the reaction [the compound results in increased DNA modification], in Retina, Endothelial Cells (PMID 20524146)
- [Thenoyltrifluoroacetone inhibits the reaction [the compound results in increased DNA modification]] which results in increased abundance of 8-Hydroxy-2'-Deoxyguanosine, in Human Umbilical Vein Endothelial Cells, Cells, Cultured (PMID 16285992)
- Thenoyltrifluoroacetone inhibits the reaction [[the compound results in increased DNA modification] which results in increased abundance of 8-Hydroxy-2'-Deoxyguanosine], in Retina, Endothelial Cells (PMID 20524146)
- the compound promotes the reaction [CEBPA protein results in increased endothelin maturation], in Umbilical Veins, Cell Line (PMID 24376792)
- the compound promotes the reaction [CEBPA protein results in increased endothelin maturation], in Aorta, Endothelial Cells, Cells, Cultured (PMID 24376792)
- the compound promotes the reaction [CEBPB protein results in increased endothelin maturation], in Umbilical Veins, Cell Line (PMID 24376792)
- the compound promotes the reaction [CEBPB protein results in increased endothelin maturation], in Aorta, Endothelial Cells, Cells, Cultured (PMID 24376792)
- the compound promotes the reaction [CEBPD protein results in increased endothelin maturation], in Umbilical Veins, Cell Line (PMID 24376792)
- the compound promotes the reaction [CEBPD protein results in increased endothelin maturation], in Aorta, Endothelial Cells, Cells, Cultured (PMID 24376792)
- [the compound co-treated with Deferoxamine] results in decreased epithelial structure maintenance, in Retinal Pigment Epithelium, Cell Line (PMID 33962019)
- [[the compound co-treated with Deferoxamine] results in decreased epithelial structure maintenance] which results in increased transepithelial transport, in Retinal Pigment Epithelium, Cell Line (PMID 33962019)
- [[[the compound co-treated with Deferoxamine] results in decreased epithelial structure maintenance] which results in increased transepithelial transport] which results in increased transport of fluorescein-dextran, in Retinal Pigment Epithelium, Cell Line (PMID 33962019)
- [[[the compound co-treated with Deferoxamine] results in decreased epithelial structure maintenance] which results in increased transepithelial transport] which results in increased transport of Ions, in Retinal Pigment Epithelium, Cell Line (PMID 33962019)
- the compound results in decreased epithelial structure maintenance, in Retinal Pigment Epithelium, Cell Line (PMID 33962019)
- [the compound results in decreased epithelial structure maintenance] which results in increased transepithelial transport, in Retinal Pigment Epithelium, Cell Line (PMID 33962019)
- [[the compound results in decreased epithelial structure maintenance] which results in increased transepithelial transport] which results in increased transport of Ions, in Retinal Pigment Epithelium, Cell Line (PMID 33962019)
- Melatonin inhibits the reaction [[the compound co-treated with Deferoxamine] results in decreased epithelial structure maintenance], in Retinal Pigment Epithelium, Cell Line (PMID 33962019)
- Melatonin inhibits the reaction [[[the compound co-treated with Deferoxamine] results in decreased epithelial structure maintenance] which results in increased transepithelial transport], in Retinal Pigment Epithelium, Cell Line (PMID 33962019)
- Melatonin inhibits the reaction [[[[the compound co-treated with Deferoxamine] results in decreased epithelial structure maintenance] which results in increased transepithelial transport] which results in increased transport of fluorescein-dextran], in Retinal Pigment Epithelium, Cell Line (PMID 33962019)
- Melatonin inhibits the reaction [[[[the compound co-treated with Deferoxamine] results in decreased epithelial structure maintenance] which results in increased transepithelial transport] which results in increased transport of Ions], in Retinal Pigment Epithelium, Cell Line (PMID 33962019)
- 4-(4-((5-(4,5-dimethyl-2-nitrophenyl)-2-furanyl)methylene)-4,5-dihydro-3-methyl-5-oxo-1H-pyrazol-1-yl)benzoic acid inhibits the reaction [the compound results in increased epithelial to mesenchymal transition], in Peritoneum, Epithelial Cells, Cell Line (PMID 26045780)
- the compound results in increased epithelial to mesenchymal transition, in Peritoneum, Epithelial Cells, Cell Line (PMID 26045780)
- aspalathin inhibits the reaction [the compound results in decreased establishment of endothelial barrier], in Human Umbilical Vein Endothelial Cells (PMID 25338943)
- the compound results in decreased establishment of endothelial barrier, in Human Umbilical Vein Endothelial Cells (PMID 25338943)
- nothofagin inhibits the reaction [the compound results in decreased establishment of endothelial barrier], in Human Umbilical Vein Endothelial Cells (PMID 25338943)
- [the compound co-treated with Dexamethasone co-treated with 1-Methyl-3-isobutylxanthine co-treated with INS1 protein] results in increased fat cell differentiation, in Bone Marrow, Mesenchymal Stem Cells, Cells, Cultured (PMID 32407875)
- [[the compound co-treated with Dexamethasone co-treated with 1-Methyl-3-isobutylxanthine co-treated with INS1 protein] results in increased fat cell differentiation] which results in increased lipid droplet formation, in Bone Marrow, Mesenchymal Stem Cells, Cells, Cultured (PMID 32407875)
- [INS protein co-treated with 1-Methyl-3-isobutylxanthine co-treated with the compound] results in increased fat cell differentiation, in 3T3-L1 Cells (PMID 29127035)
- the compound results in decreased fatty acid beta-oxidation, in Hep G2 Cells, Mitochondria (PMID 33930463)
- SRI protein inhibits the reaction [the compound results in decreased fatty acid beta-oxidation], in Hep G2 Cells, Mitochondria (PMID 33930463)
- ACACB protein affects the reaction [the compound results in increased fatty acid oxidation], in Podocytes, Cells, Cultured (PMID 33957017)
- the compound results in increased fatty acid oxidation, in Podocytes, Cells, Cultured (PMID 33957017)
- [the compound co-treated with Uric Acid] results in increased fructose biosynthetic process, in Hep G2 Cells (PMID 30651350)
- [[the compound co-treated with Uric Acid] results in increased fructose biosynthetic process] which results in increased abundance of Fructose, in Hep G2 Cells (PMID 30651350)
- the compound results in increased fructose biosynthetic process, in Hep G2 Cells, Intracellular Space (PMID 30651350)
- [the compound results in increased fructose biosynthetic process] which results in increased abundance of Fructose, in Hep G2 Cells, Intracellular Space (PMID 30651350)
- [the compound affects mitotic cell cycle process] which results in decreased G0 to G1 transition, in Mesangial Cells, Cells, Cultured (PMID 38156429)
- [the compound affects mitotic cell cycle] which results in decreased G0 to G1 transition, in Blood Vessels, Myocytes, Smooth Muscle (PMID 33283391)
- [the compound results in increased negative regulation of mitotic cell cycle] which results in increased G0 to G1 transition, in Human Umbilical Vein Endothelial Cells (PMID 31655124)
- MIR1231 inhibits the reaction [[the compound affects mitotic cell cycle process] which results in decreased G0 to G1 transition], in Mesangial Cells, Cells, Cultured (PMID 38156429)
- MIR217 mRNA inhibits the reaction [[the compound affects mitotic cell cycle] which results in decreased G0 to G1 transition], in Blood Vessels, Myocytes, Smooth Muscle (PMID 33283391)
- Resveratrol inhibits the reaction [[the compound affects mitotic cell cycle process] which results in decreased G0 to G1 transition], in Mesangial Cells, Cells, Cultured (PMID 38156429)
- [the compound affects mitotic cell cycle process] which results in increased G2/M transition of mitotic cell cycle, in Mesangial Cells, Cells, Cultured (PMID 38156429)
- [the compound results in increased negative regulation of mitotic cell cycle] which results in decreased G2/M transition of mitotic cell cycle, in Human Umbilical Vein Endothelial Cells (PMID 31655124)
- MIR1231 inhibits the reaction [[the compound affects mitotic cell cycle process] which results in increased G2/M transition of mitotic cell cycle], in Mesangial Cells, Cells, Cultured (PMID 38156429)
- Resveratrol inhibits the reaction [[the compound affects mitotic cell cycle process] which results in increased G2/M transition of mitotic cell cycle], in Mesangial Cells, Cells, Cultured (PMID 38156429)
- [homoeriodictyol co-treated with the compound] affects ghrelin secretion, in Plasma (PMID 28834253)
- acadesine inhibits the reaction [[[perfluorooctane sulfonic acid results in increased gluconeogenesis] which results in increased chemical synthesis of the compound] which affects glucose homeostasis], in Hep G2 Cells (PMID 33844015)
- [bisphenol A affects gluconeogenesis] which results in increased secretion of the compound, in Hep G2 Cells (PMID 31121516)
- [bisphenol F affects gluconeogenesis] which results in increased secretion of the compound, in Hep G2 Cells (PMID 31121516)
- [Glucagon results in increased gluconeogenesis] which results in increased chemical synthesis of the compound, in Hep G2 Cells (PMID 33844015)
- [Metformin results in decreased gluconeogenesis] which results in decreased chemical synthesis of the compound, in Hep G2 Cells (PMID 33844015)

Compound: Glucose (MeSH D005947)
